Possible Homo sapiens genes, matched automatically to the figure's text: VEGFC, VEGFA, VEGFB

Caption: VEGF/VEGFR signaling and the approved therapeutic agents targeting this signaling. VEGF/VEGFR signaling can lead to dysfunctional vasculature that inhibits the infiltration of T cells into the tumor site and reduces DC differentiation and activation. Inhibition of VEGF/VEGFR signaling can improve intratumoral immune cell infiltration and antitumor immune responses [].DC, dendritic cell; VEGF, vascular endothelial growth factor; VEGFR, vascular endothelial growth factor receptor.
Paper: Programmed death-1 pathway blockade produces a synergistic antitumor effect: combined application in ovarian cancer. Xinxin Zhu, et al. J Gynecol Oncol. 2017 Sep;28(5):e64. PMC5540723, F3
Pathway figure: VEGF/VEGFR signaling and the approved therapeutic agents targeting this signaling
